decamethrin
Aedes aegypti, Comparative Toxicogenomics Database, MeSH C017180

Interactions in context:
- PARA protein affects the susceptibility to decamethrin (PMID 29064635)
- PARA protein polymorphism affects the susceptibility to decamethrin (PMID 25166902)
